A biochemical reaction

## Equation
UDP-glucuronate + Estriol <=> UDP + 16-Glucuronide-estriol

## Compounds
  UDP (C00015, C9H14N2O12P2)
  UDP-glucuronate (C00167, C15H22N2O18P2)
  Estriol (C05141, C18H24O3)
  16-Glucuronide-estriol (C05504, C24H32O9)

## Substrate-product pairs
  UDP / UDP-glucuronate (RC00005)
  Estriol / 16-Glucuronide-estriol (RC00049)

## Pathways
  Steroid hormone biosynthesis (map00140)

Name of this reaction: UDPglucuronate beta-D-glucuronosyltransferase(acceptor-unspecific)
KEGG reaction R04683

## Enzymes
  glucuronosyltransferase (EC 2.4.1.17)

## Orthologs
  glucuronosyltransferase (UGT, K00699): human UGT2B11, UGT2A1, UGT2B28, UGT1A10, UGT1A8, UGT1A7, UGT1A6, UGT1A5, UGT1A9, UGT1A4, UGT1A1, UGT1A3, UGT2A2, UGT2B4, UGT2B7, UGT2B10, UGT2B15, UGT2B17, UGT2A3
